Single-Dose Neoadjuvant AKT Pathway Inhibitor Reduces Growth of Hepatocellular Carcinoma after Laser Thermal Ablation in Small-Animal Model
Single-Dose Neoadjuvant AKT Pathway Inhibitor Reduces Growth of Hepatocellular Carcinoma after Laser Thermal Ablation in Small-Animal Model. Danielle E. Jondal, et al. Radiology.  September 2019;292(3):752-759. PMC6736176, F4

Proposed mechanism of increased hepatocellular carcinoma (HCC) cell killing and reduced postablation tumor growth with neoadjuvant phoshoinositide 3-kinase (PI3K)/mammalian target of rapamycin (mTOR)/protein kinase B (AKT) pathway inhibition in combination with moderate heat stress and thermal ablation. Top: Incomplete thermal ablation of HCC cells induces activation of PI3K/mTORC2-dependent activating phosphorylation of AKT at serine (Ser) 473 and threonine (Thr) 308, which promotes cell survival, growth, and proliferation mechanisms while inhibiting cell death mechanisms, thereby resulting in local tumor recurrence and progression. Bottom: Neoadjuvant dual PI3K/mTOR inhibitor BEZ235 prior to thermal ablation prevents thermal ablation–induced activation of AKT signaling, which promotes cell death mechanisms while preventing cell survival, growth, and proliferation mechanisms, thereby resulting in a reduction in local tumor recurrence and progression.

Possible Homo sapiens genes, matched automatically to the figure's text: AKT2, AKT3, AKT1, PIK3CA, PIK3CG, PIK3R3, PIK3R4, PIK3CB, PIK3CD, PIK3R5, PIK3R6
